Equation: 4-guanidinobutanal + NAD(+) + H2O = 4-guanidinobutanoate + NADH + 2 H(+)
Left side:
- 4-guanidinobutanal [4-guanidiniumylbutanal]: CHEBI:57854; formula C5H12N3O, charge 1; SMILES NC(=[NH2+])NCCCC=O
- NAD(+) [NAD(1−)]: CHEBI:57540; formula C21H26N7O14P2, charge -1; SMILES NC(=O)c1ccc[n+]([C@@H]2O[C@H](COP(=O)([O-])OP(=O)([O-])OC[C@H]3O[C@@H](n4cnc5c(N)ncnc54)[C@H](O)[C@@H]3O)[C@@H](O)[C@H]2O)c1
- H2O [water]: CHEBI:15377; formula H2O, charge 0; SMILES O
Right side:
- 4-guanidinobutanoate [4-guanidinobutanoic acid zwitterion]: CHEBI:57486; formula C5H11N3O2, charge 0; SMILES NC(=[NH2+])NCCCC(=O)[O-]
- NADH [NADH(2−)]: CHEBI:57945; formula C21H27N7O14P2, charge -2; SMILES NC(=O)C1=CN([C@@H]2O[C@H](COP(=O)([O-])OP(=O)([O-])OC[C@H]3O[C@@H](n4cnc5c(N)ncnc54)[C@H](O)[C@@H]3O)[C@@H](O)[C@H]2O)C=CC1
- 2 x H(+) [hydron]: CHEBI:15378; formula H, charge 1; SMILES [H+]
Reaction SMILES (left to right): [H]C(=O)CCCNC(N)=[NH2+].NC(=O)C1=CC=C[N+]([C@@H]2O[C@H](COP(=O)([O-])OP(=O)([O-])OC[C@H]3O[C@@H](N4C=NC5=C4N=CN=C5N)[C@H](O)[C@@H]3O)[C@@H](O)[C@H]2O)=C1.[H]O[H]>>NC(=[NH2+])NCCCC(=O)[O-].NC(=O)C1=CN([C@@H]2O[C@H](COP(=O)([O-])OP(=O)([O-])OC[C@H]3O[C@@H](N4C=NC5=C4N=CN=C5N)[C@H](O)[C@@H]3O)[C@@H](O)[C@H]2O)C=CC1.[H+].[H+]
Status: approved, chemically balanced.
Specific form of: an aldehyde + NAD(+) + H2O = a carboxylate + NADH + 2 H(+) (RHEA:16185)

Enzymes curated in Swiss-Prot (9 proteins, 4 organisms):
- Arabidopsis thaliana (Mouse-ear cress): ALDH10A8 (Q9S795; physiological direction left-to-right; experimental; PMID:32845293); ALDH10A9 (Q9STS1; physiological direction left-to-right; experimental; PMID:32845293)
- Pisum sativum (Garden pea) (Lathyrus oleraceus): AMADH1 (Q8VWZ1; physiological direction left-to-right; experimental; PMID:20026072); AMADH2 (Q93YB2; physiological direction left-to-right; experimental; PMID:20026072)
- Solanum lycopersicum (Tomato) (Lycopersicon esculentum): AMADH2 (B6ECN9; physiological direction left-to-right; experimental; PMID:23408433); AMADH1 (Q56R04; physiological direction left-to-right; experimental; PMID:23408433)
- Zea mays (Maize): AMADH1A (C0P9J6; physiological direction left-to-right; experimental; PMID:23408433); AMADH2 (C6KEM4; physiological direction left-to-right; experimental; PMID:23408433); AMADH1B (G5DDC2; physiological direction left-to-right; experimental; PMID:23408433)

Literature: PMID:30914451

Enzyme classification: EC 1.2.1.54, gamma-guanidinobutyraldehyde dehydrogenase
Gene Ontology function: GO:0047107 gamma-guanidinobutyraldehyde dehydrogenase (NAD+) activity
Cross-references: MetaCyc 1.2.1.54-RXN; KEGG R03177
Comment: Published in: Yorifuji, T., Koike, K., Sakurai, T. and Yokoyama, K. 4-Aminobutyraldehyde and 4-guanidinobutyraldehyde dehydrogenases for arginine degradation in Pseudomonas putida. Agric. Biol. Chem. 50 (1986) 2009–2016.
Rhea entry RHEA:14381.
